Pathway figure: Interconnected pathways of cisplatin-induced neurotoxicity: mechanisms, pathological consequences, and antioxidant neuroprotection
Paper: The role of oxidative stress and antioxidant therapy in cisplatin neurotoxicity: preclinical evidence in the last decade. Neife Aparecida Guinaim dos Santos, et al. Arch Toxicol. 2026 Apr 28;100(6). PMC13221339, F1
Text mining of the figure suggests these Homo sapiens genes: NQO1, CAT, NLRP3, TLR4, IL1B, BAX

Caption: Interconnected pathways of cisplatin-induced neurotoxicity: mechanisms, pathological consequences, and antioxidant neuroprotection. Schematic representation of the pathogenic cascade and amplification loops underlying cisplatin-induced neurotoxicity. Cisplatin triggers the overproduction of reactive oxygen species (ROS), leading to oxidative stress. This initiates a cascade of interconnected events, including mitochondrial dysfunction, DNA damage, endoplasmic reticulum (ER) stress, and activation of the NLRP3 inflammasome, NF-κB pathway, cytokines and microglia. These events collectively promote neuroinflammation and neuronal apoptosis (caspase-3 activation, increased Bax/Bcl-2 ratio). The resulting damage affects different regions of the peripheral and central nervous system, manifesting as peripheral neuropathy, cognitive impairment, retinal and optic nerve damage, and anxiety/depressive-like behaviors. Agents with antioxidant properties (e.g., Nrf2 activators, free radical scavengers) can interrupt this cascade by restoring redox balance and reducing neuroinflammation
